Butein (cpd05485) in ModelSEED biochemistry

formula C15H12O5, charge 0, mass 272.0; SMILES O=C(/C=C/c1ccc(O)c(O)c1)c1ccc(O)cc1O; InChIKey AYMYWHCQALZEGT-ORCRQEGFSA-N

Synonyms: 2',4',3,4-tetrahydroxychalcone

KEGG C08578; MetaCyc BUTEIN

Formed in:
- Isoliquiritigenin => Butein (rxn07784)
- NADPH + O2 + H+ + Isoliquiritigenin => H2O + NADP + Butein (rxn24561, EC 1.14.13.-)
- O2 + Isoliquiritigenin + Reduced flavin <=> H2O + H+ + Butein + Flavin (rxn42979)
Consumed in:
- Butein => Butin (rxn07785, EC 5.5.1.6)
- O2 + Butein => H2O + Aureusidin (rxn24140, EC 1.21.3.6)
- O2 + 2 H+ + Butein => 2 H2O + Sulfuretin (rxn24559, EC 1.21.3.6)
- Butein + UDP-GLUCOSE => UDP + H+ + butein 4'-glucoside (rxn24566, EC 2.4.1.-)
- UDP-glucose + Butein => UDP + H+ + butein 4'-glucoside (rxn37345, EC 2.4.1.-)